Organism: Bacillus subtilis 168
Source: SubtiWiki

Activated targets (4):
- bglS (BSU_39070), endo-beta-1,3-1,4 glucanase: antitermination
Operon bglP-bglH-yxiE
  - bglP (BSU_39270), beta-glucoside permease of the phosphotransferase system: anti-termination
  - bglH (BSU_39260), phospho-beta-glucosidase: anti-termination
  - yxiE (BSU_39250), unknown: anti-termination

Regulon: licT regulon
transcriptional antiterminator (BglG family)
Regulator gene: transcriptional antiterminator (BglG family)
Function: control of beta-glucan and beta-glucoside utilization
Locus: BSU_39080
